Gnptab (MGI:MGI:3643902)
GO-CAM causal activity model. Organism: Mus musculus.

Annotated activities:
- Gnptab acts causally upstream of or within carbohydrate phosphorylation (occurs in brain) [PMID 17652091]
- Gnptab acts causally upstream of or within protein secretion (occurs in fibroblast; input Ctsd) [PMID 17652091]
- Gnptab acts causally upstream of or within secretion of lysosomal enzymes [PMID 19710420]